Pathway: glycogen biosynthesis
Organism: Treponema denticola (strain ATCC 35405 / DSM 14222 / CIP 103919 / JCM 8153 / KCTC 15104)

Class: Glycan biosynthesis

Member: Glycogen synthase, gene glgA (TDE_1582), UniProt Q73MC7, EC 2.4.1.21
  [(1->4)-alpha-D-glucosyl](n) + ADP-alpha-D-glucose = [(1->4)-alpha-D-glucosyl](n+1) + ADP + H(+) [RHEA:18189]
  Function: Synthesizes alpha-1,4-glucan chains using ADP-glucose.
  Evidence for the pathway: by sequence model
